A KEGG ortholog group

[Diseases]
  Heterotaxy (H00632)

[Functional classification]
  KEGG Orthology (KO) > Brite Hierarchies > Protein families: signaling and cellular processes > Cilium and associated proteins
  Cilium and associated proteins > Motile cilia and associated proteins > Other motile cilia associated proteins

This ortholog is cilia- and flagella-associated protein 53.
KEGG ortholog K24225
Symbol: CFAP53

[Genes in model organisms]
  Homo sapiens (human): CFAP53
  Mus musculus (house mouse): Cfap53
  Rattus norvegicus (rat): Cfap53
  Danio rerio (zebrafish): cfap53

[References]
  Gur M et al. Roles of the cilium-associated gene CCDC11 in left-right patterning and in laterality disorders in humans. Int J Dev Biol 61:267-276 (2017) doi:10.1387/ijdb.160442yc
